8-Methylthiooctyl glucosinolate (cpd17443) in ModelSEED biochemistry

formula C16H30NO9S3, charge -1; SMILES CSCCCCCCCC/C(=N/OS(=O)(=O)[O-])S[C@@H]1O[C@H](CO)[C@@H](O)[C@H](O)[C@H]1O; InChIKey CWOJBEDMJKZKAB-URUUWQEUSA-M

Synonyms: 8-(methylsulfanyl)octyl-glucosinolate; 8-(methylthio)octyl-glucosinolate; beta-D-glucopyranose, 1-thio-, 1-[9-(methylthio)-N-(sulfooxy)nonanimidate]

KEGG C17254; MetaCyc CPDQT-300

Formed in:
- 3-phosphoadenylylsulfate + 8-methylthiooctyldesulfoglucosinolate <=> Adenosine 3-5-bisphosphate + H+ + 8-Methylthiooctyl glucosinolate (rxn27059, EC 2.8.2.-)
Consumed in:
- 8-Methylthiooctyl glucosinolate <=> Glucohirsutin (rxn27064)
- NADPH + O2 + H+ + 8-Methylthiooctyl glucosinolate => H2O + NADP + Glucohirsutin (rxn44557)